GPI-anchored wall transfer protein 1 (GWT1, YJL091C, UniProt P47026)

Organism: Saccharomyces cerevisiae S288C
EC: 2.3.-.-
Location: Endoplasmic reticulum membrane; Multi-pass membrane protein
General function: Involved in transferase activity, transferring acyl groups
Specific function: Probable acetyltransferase, which acetylates the inositol ring of phosphatidylinositol during biosynthesis of GPI- anchor. Acetylation during GPI-anchor biosynthesis is not essential for the subsequent mannosylation and is usually removed soon after the attachment of GPIs to proteins

Reactions:
Palmityl-CoA + 6-(alpha-D-glucosaminyl)-1-phosphatidyl-1D-myo-inositol <=> 6-(alpha-D-glucosaminyl)-O-acyl-1-phosphatidyl-1D-myo-inositol + Coenzyme A [endoplasmic reticulum membrane, endoplasmic reticulum] (PMID 14562095, 12753194, 8641269, 16361252, 16847258, 12714589, 7483841)

Metabolites:
Coenzyme A; palmitoyl-CoA

Gene Ontology:
Component: organelle membrane; endoplasmic reticulum membrane; cell part; membrane; membrane part; intrinsic to membrane; integral to membrane
Function: catalytic activity; transferase activity; transferase activity, transferring acyl groups
Process: protein amino acid lipidation; GPI anchor biosynthetic process; metabolic process; macromolecule metabolic process; macromolecule modification; protein modification process

References:
PMID 7483841, PMID 8641269, PMID 12714589, PMID 12753194, PMID 14562095, PMID 16361252, PMID 16847258